Organism: Homo sapiens
Category: Metabolic

## Proteins
5'-nucleotidase (NT5E, P21589)

## Compounds and other labels in the diagram
1-Methylhistidine

Pathway: biosynthesis novo 1617096865 (PW124614)